Subunit: MAP3K5
Organism: Homo sapiens

Complexes listed under this subunit:
- MAP3K5, DAXX [KEGG-MEDICUS]
- Ask1-Traf6 complex, LPS induced: MAP3K5, TRAF6 [Compleat; PMID 15864310]
- MKK4-ARRB2-ASK1 complex: ARRB2, MAP2K4, MAP3K5 [CORUM, Compleat; PMID 11090355]
- MAP3K5 x2 [PDB; PDB:6e2m, PDB:4bid, PDB:5up3, PDB:3vw6, PDB:5vil, PDB:8qgy, PDB:4bie, PDB:7mu6]
- HT_DM_Cluster17: RABGAP1L, PITPNM1, MAP3K6, AIFM1, TXNDC12, ZNF322, MAP3K15, ZNF664, MOSPD2, UPRT, OSBPL9, MAP3K5, OSBPL11, OSBPL10, PITPNM3, PITPNM2, SPHK2, UCKL1, SPHK1, ZNF225, PRDM4, BCS1L, RABGAP1, CERT1 [Compleat; PMID 22036573]